CASP5 (Homo sapiens): relations recorded in Comparative Toxicogenomics Database
Gene-to-gene relations here were derived automatically, often by joining two papers through a shared chemical. They need not mean that one gene acts on the other.

CASP5 has its expression controlled by PSME4 [PMID 32368861]; TNF [PMID 30096344].
CASP5 is affected by 17beta-estradiol [PMID 21826169, 22574217]; Arsenic Trioxide [PMID 24345465]; S-(1,2-dichlorovinyl)-L-cysteine [PMID 35811015]; benzo[a]pyrene [PMID 27901495]; bisphenol A [PMID 21826169]; cadmium dichloride [PMID 19426795]; copper(II) sulfate [PMID 19549813]; gold molecular entity [PMID 30096344]; lamivudine [PMID 15784690]; lipopolysaccharide [PMID 35811015]; lithium chloride [PMID 23527032]; metformin [PMID 29309887]; paclitaxel [PMID 15907983, 18058816, 29309887]; paraquat [PMID 18836921]; rotenone [PMID 32368861]; sanguinarine [PMID 24345465]; silicon dioxide [PMID 25895662]; sodium arsenite [PMID 34032870]; tetrachloro-1,4-benzoquinone [PMID 30378427]; zidovudine [PMID 15784690]; zoledronic acid [PMID 19036117, 24714768].